EC 1.14.14.162: flavanone 2-hydroxylase (BRENDA)
Synonyms: (2S)-flavanone 2-hydroxylase, CYP93G2, EC 1.14.13.87, EC 1.14.14.140, F2H, licodione synthase, liquiritigenin,[reduced NADPH-hemoprotein reductase]:oxygen oxidoreductase (licodione-forming), LS, More, Os06g01250, OsF2H
MetaCyc pathways: echinatin biosynthesis; flavonoid di-C-glucosylation; naringenin C-glucosylation; orientin and isoorientin biosynthesis I; pinocembrin C-glucosylation

Protein:
- Glycyrrhiza echinata [Otani 1994]
- CYP93B1 (P93149); Glycyrrhiza echinata [Akashi 1998]
- CYP93G2 (Q5VRI5); Oryza sativa Japonica Group [Vanegas 2018]
- CYP93G2 (Q5VRI5) (cv. Zhonghua 11); Oryza sativa Japonica Group [Wang 2020]
- CYP93G2 (Q5VRI5) (subsp. japonica); Oryza sativa [Du 2010]

Reaction and mechanism:
- a flavanone + [reduced NADPH-hemoprotein reductase] + O2 = a 2-hydroxyflavanone + [oxidized NADPH-hemoprotein reductase] + H2O (a heme-thiolate protein, P-450, it probably forms 2-hydroxyliquiritigenin which spontaneously forms licodione, NADH can act instead of NADPH, but more slowly, reaction mechanism); Glycyrrhiza echinata [Otani 1994]
- a flavanone + [reduced NADPH-hemoprotein reductase] + O2 = a 2-hydroxyflavanone + [oxidized NADPH-hemoprotein reductase] + H2O (mechanism, stereoselectivity); Glycyrrhiza echinata [Akashi 1998]

Natural substrates and products:
- flavone biosynthesis; Glycyrrhiza echinata [Akashi 1998]
- involved in flavonoid biosynthesis, may play a role symbiotic plant-microbe interactions; Glycyrrhiza echinata [Otani 1994]
- eriodictyol + [reduced NADPH-hemoprotein reductase] + O2 -> 2-hydroxyeriodictyol + [oxidized NADPH-hemoprotein reductase] + H2O; Oryza sativa Japonica Group, Oryza sativa [Vanegas 2018, Du 2010]
- naringenin + [reduced NADPH-hemoprotein reductase] + O2 -> 2-hydroxynaringenin + [oxidized NADPH-hemoprotein reductase] + H2O; Oryza sativa Japonica Group, Oryza sativa [Vanegas 2018, Du 2010]
- naringenin + [reduced NADPH-hemoprotein reductase] + O2 -> a 2-hydroxynaringenin + [oxidized NADPH-hemoprotein reductase] + H2O; Oryza sativa Japonica Group [Wang 2020]

Substrates and products:
- (2S)-liquiritigenin + [reduced NADPH-hemoprotein reductase] + O2 -> licodione + [oxidized NADPH-hemoprotein reductase] + H2O (hydroxylation of liquiritigenin at C-2 and formation of licodione as a result of non-enzymatic hemiacetal opening, selectivity towards (2S)-flavanone); Glycyrrhiza echinata [Akashi 1998]
- (2S)-liquiritigenin + [reduced NADPH-hemoprotein reductase] + O2 -> licodione + [oxidized NADPH-hemoprotein reductase] + H2O (requires NAD(P)H and O2 for activity, the reaction mechanism is likely to be 2-hydroxylation of the flavanone molecule to yield 2-hydroxyliquiritigenin and the subsequent hemiacetal opening to give licodione, introduces one atom of oxygen into the substrate, NADH serves as hydride donor less effectively than NADPH; product: i.e. 1-(2,4-dihydroxyphenyl)-3-(4-hydroxyphenyl)-1,3-propanedione); Glycyrrhiza echinata [Otani 1994]
- (2S)-liquiritigenin + [reduced NADPH-hemoprotein reductase] + O2 -> licodione + [oxidized NADPH-hemoprotein reductase] + H2O (requires NAD(P)H and O2 for activity, the reaction mechanism is likely to be 2-hydroxylation of the flavanone molecule to yield 2-hydroxyliquiritigenin and the subsequent hemiacetal opening to give licodione, introduces one atom of oxygen into the substrate, NADPH serves as hydride donor more effectively than NADH; product: i.e. 1-(2,4-dihydroxyphenyl)-3-(4-hydroxyphenyl)-1,3-propanedione); Glycyrrhiza echinata [Otani 1994]
- (2S)-naringenin + [reduced NADPH-hemoprotein reductase] + O2 -> 2-hydroxynaringenin + [oxidized NADPH-hemoprotein reductase] + H2O (product: the product is further converted into apigenin when treated with acid); Glycyrrhiza echinata [Otani 1994]
- (2S)-naringenin + [reduced NADPH-hemoprotein reductase] + O2 -> 2-hydroxynaringenin + [oxidized NADPH-hemoprotein reductase] + H2O (selectivity towards (2S)-flavanone; product: the product is further converted into apigenin when treated with HCl); Glycyrrhiza echinata [Akashi 1998]
- eriodictyol + [reduced NADPH-hemoprotein reductase] + O2 -> 2-hydroxyeriodictyol + [oxidized NADPH-hemoprotein reductase] + H2O; Oryza sativa [Du 2010]
- eriodictyol + [reduced NADPH-hemoprotein reductase] + O2 -> a 2-hydroxyeriodictyol + [oxidized NADPH-hemoprotein reductase] + H2O; Oryza sativa Japonica Group [Wang 2020]
- eriodictyol + [reduced NADPH-hemoprotein reductase] + O2 -> luteolin + [oxidized NADPH-hemoprotein reductase] + H2O (product: product is formed after acid treatment); Glycyrrhiza echinata [Akashi 1998]
- naringenin + [reduced NADPH-hemoprotein reductase] + O2 -> 2-hydroxynaringenin + [oxidized NADPH-hemoprotein reductase] + H2O; Oryza sativa [Du 2010]

Cofactors:
- cytochrome P-450 (a cytochrome P-450 (heme thiolate) enzyme); Oryza sativa Japonica Group [Vanegas 2018]
- cytochrome P-450 a cytochrome P-450 (heme thiolate) enzyme; Oryza sativa [Du 2010]
- cytochrome P450; Glycyrrhiza echinata, Oryza sativa Japonica Group [Akashi 1998, Wang 2020]
- cytochrome P450 (cytochrome P450-dependent, cytochrome P450 monooxygenase); Glycyrrhiza echinata [Otani 1994]
- heme; Oryza sativa Japonica Group [Wang 2020]

Metals and ions:
- Fe2+ (in the cytochrome P450 heme); Oryza sativa Japonica Group [Wang 2020]

Activators (+):
- yeast extract induces LS activity; Glycyrrhiza echinata [Otani 1994]

Inhibitors (-):
- Ancymidol (0.001 mM: 33% inhibition, 0.01 mM: 68% inhibition, 0.1 mM: 81% inhibition); Glycyrrhiza echinata [Otani 1994]
- ketoconazole (0.001 mM: 44% inhibition, 0.01 mM: 86% inhibition, 0.1 mM: 72% inhibition); Glycyrrhiza echinata [Otani 1994]
- Metyrapone (0.001 mM: 23% inhibition, 0.01 mM: 57% inhibition, 0.1 mM: 74% inhibition); Glycyrrhiza echinata [Otani 1994]

Function:
- malfunction (detailed analysis of rice mutants for branch-point enzymes of the downstream flavonoid pathways, including flavanone 3-hydroxylase (OsF3H), flavone synthase II (CYP93G1), and flavanone 2-hydroxylase (CYP93G2). Rice osf3h and cyp93g1 cyp93g2 CRISPR/Cas9 mutants, and cyp93g1 and cyp93g2 T-DNA insertion mutants show altered flavonoid profiles in anthers, but only the osf3h and cyp93g1 cyp93g2 mutants display reduction in seed yield); Oryza sativa Japonica Group [Wang 2020]
- malfunction knocking down Os06g01250 in rice (Oryza sativa subsp. japonica Zhonghua 11) preferentially depletes the accumulation of C-glycosylapigenin, C-glycosylluteolin, and C-glycosylchrysoeriol but does not affect the levels of tricin Oryza sativa; Oryza sativa [Du 2010]
- metabolism (Proposed flavonoid biosynthetic pathway in rice, overview. Flavonoids are essential for complete male fertility in rice and a combination of different classes (flavanones, flavonols, flavones, and flavone C-glycosides) appears to be important, as opposed to the essential role played primarily by flavonols that has been previously reported in several plant species. Branch-point enzymes of the downstream flavonoid pathways include flavanone 3-hydroxylase (OsF3H), a flavonol pathway entry enzyme, also flavone synthase II (CYP93G1), a flavone pathway entry enzyme, aa well as flavanone 2-hydroxylase (CYP93G2), a flavone C-glycoside pathway entry enzyme); Oryza sativa Japonica Group [Wang 2020]
- metabolism the enzyme channels flavanones to C-glycosylflavone biosynthesis in rice; Oryza sativa [Du 2010]
- physiological function (flavanone 2-hydroxylase enzyme CYP93G2 produces 2-hydroxyflavanones from flavanones, followed by C-glycosylation and dehydration to generate flavone C-glycosides. OsF3H, CYP93G1, and CYP93G2 are entry enzymes for the production of flavonols, flavones, and flavone C-conjugates, respectively, and the corresponding genes together with OsCHS1 display high expression levels in the late developmental stages of the anthers. CYP93G2 channels the metabolite flux to flavone C-glycosides); Oryza sativa Japonica Group [Wang 2020]

Localisation:
- microsome; Glycyrrhiza echinata [Otani 1994]
- microsome (recombinant enzyme, expressed in Sf9 insect cells or yeast cells); Glycyrrhiza echinata [Akashi 1998]

Source tissue:
- anther (OsF3H, CYP93G1, and CYP93G2 are entry enzymes for the production of flavonols, flavones, and flavone C-conjugates, respectively, and the corresponding genes together with OsCHS1 display high expression levels in the late developmental stages of the anthers); Oryza sativa Japonica Group [Wang 2020]
- cell suspension culture (yeast extract-induced); Glycyrrhiza echinata [Otani 1994]

Variants:
- generation of osf3h and cyp93g1 cyp93g2 CRISPR/Cas9 mutants, and cyp93g1 and cyp93g2 T-DNA insertion mutants, analysis of fertility and the flavonoid profiles in the flavonoid mutants, phenotypes, overview. Double mutant cyp93g1 cyp93g2 shows highly reduced male fertility compared to wild-type while the single mutants cyp93g1 and cyp93g2 do not; Oryza sativa Japonica Group [Wang 2020]

Temperature optimum:
- 25 °C (assay at); Glycyrrhiza echinata [Akashi 1998, Otani 1994]

Cloning:
- CYP Ge-5/CYP93B1, expression in Sf9 insect cells and in Saccharomyces cerevisiae BJ2168; Glycyrrhiza echinata [Akashi 1998]
- gene CYP93G2, a single-copy gene; Oryza sativa Japonica Group [Wang 2020]
- transgenic Arabidopsis overexpressing CYP93G2 or coexpressing CYP93G2 and OsCGT accumulates 2-hydroxyflavanone derivatives; Oryza sativa [Du 2010]

Application:
- synthesis (two-step indirect glycosylation using combinations of flavanone 2-hydroxylase and C-glycosyltransferases, to convert 2-hydroxyflavanone intermediates into the 6C-glucoside flavones isovitexin and isoorientin, and the 8C-glucoside flavones vitexin and orientin. The ratio between 6C and 8C glycosylation depended on the C-glycosyltransferase used. The indirect route resuls in mixtures, similar to what has been reported for in vitro experiments); Oryza sativa Japonica Group [Vanegas 2018]

Names used:
- CYP93B1 encodes (2S)-flavanone 2-hydroxylase, which has previously been designated to licodione synthase and flavone synthase II; Glycyrrhiza echinata [Akashi 1998]
- LS is likely to be identical with flavone synthase II from soybean; Glycyrrhiza echinata [Otani 1994]
- (2S)-flavanone 2-hydroxylase; Glycyrrhiza echinata [Akashi 1998]
- CYP93G2; Oryza sativa Japonica Group, Oryza sativa [Vanegas 2018, Du 2010, Wang 2020]
- F2H; Glycyrrhiza echinata [Akashi 1998]
- LS; Glycyrrhiza echinata [Akashi 1998, Otani 1994]
- Os06g01250; Oryza sativa [Du 2010]
- OsF2H; Oryza sativa Japonica Group [Vanegas 2018, Wang 2020]

References:
[Akashi 1998] Akashi, T.; Aoki, T.; Ayabe, S. Identification of a cytochrome P450 cDNA encoding (2S)-flavanone 2-hydroxylase of licorice (Glycyrrhiza echinata L.; Fabaceae) which represents licodione synthase and flavone synthase II (1998), FEBS Lett., 431, 287-290.
[Otani 1994] Otani, K.; Takahashi, T.; Furuya, T.; Ayabe, S. Licodione synthase, a cytochrome P450 monooxygenase catalyzing 2-hydroxylation of 5-deoxyflavanone, in cultured Glycyrrhiza echinata L. cells (1994), Plant Physiol., 105, 1427-1432.
[Vanegas 2018] Vanegas, K.G.; Larsen, A.B.; Eichenberger, M.; Fischer, D.; Mortensen, U.H.; Naesby, M. Indirect and direct routes to C-glycosylated flavones in Saccharomyces cerevisiae (2018), Microb. Cell Fact., 17, 107 .
[Du 2010] Du, Y.; Chu, H.; Chu, I.K.; Lo, C. CYP93G2 is a flavanone 2-hydroxylase required for C-glycosylflavone biosynthesis in rice (2010), Plant Physiol., 154, 324-333 .
[Wang 2020] Wang, L.; Lam, P.Y.; Lui, A.C.W.; Zhu, F.Y.; Chen, M.X.; Liu, H.; Zhang, J.; Lo, C. Flavonoids are indispensable for complete male fertility in rice (2020), J. Exp. Bot., 71, 4715-4728.